MNXR144809: Isobranched, N-acetyl-D-glucosamine lipoteichoic acid synthesis

Reaction: Isobranched, N-acetyl-D-glucosamine lipoteichoic acid (MNXM18751) = 2.64e-05 Isoheptadecanoyllipoteichoic acid (n=24), linked, N-acetyl-D-glucosamine (MNXM8761) + 2.65e-05 Isohexadecanoyllipoteichoic acid (n=24), linked, N-acetyl-D-glucosamine (MNXM8765) + 2.66e-05 Isopentadecanoyllipoteichoic acid (n=24), linked, N-acetyl-D-glucosamine (MNXM8772) + 2.67e-05 Isotetradecanoyllipoteichoic acid (n=24), linked, N-acetyl-D-glucosamine (MNXM8777)
Not balanced or not checked.

The same reaction in each source database:
- ModelSEED rxn12478 (Isobranched, N-acetyl-D-glucosamine lipoteichoic acid synthesis): 2.64e-05 Isoheptadecanoyllipoteichoic acid (n=24), linked, N-acetyl-D-glucosamine + 2.67e-05 Isotetradecanoyllipoteichoic acid (n=24), linked, N-acetyl-D-glucosamine + 2.66e-05 Isopentadecanoyllipoteichoic acid (n=24), linked, N-acetyl-D-glucosamine + 2.65e-05 Isohexadecanoyllipoteichoic acid (n=24), linked, N-acetyl-D-glucosamine = Isobranched, N-acetyl-D-glucosamine lipoteichoic acid
